Relations of Homo sapiens OR11H4 in Comparative Toxicogenomics Database, through Pathway Commons
Pathway Commons computed the links between genes from records about chemicals. Many just mean that two genes share a chemical or a treatment in the cited papers.

OR11H4 is affected by CGP 52608 [PMID 28238834]; benzo[a]pyrene [PMID 27901495]; bisphenol A [PMID 31601247]; valproic acid [PMID 29154799].
OR11H4 is in a complex with RORA.